MNXR170881: reaction in the MetaNetX namespace

Reaction: GTP + methylglyoxal = N(2)-(1-hydroxy-2-oxopropyl)-GTP
Mass and charge balanced.
Compounds:
- GTP (MNXM1103553; chebi:37565), C10H12N5O14P3, charge -4, SMILES NC1=NC2=C(N=CN2[C@@H]2O[C@H](COP(=O)([O-])OP(=O)([O-])OP(=O)([O-])[O-])[C@@H](O)[C@H]2O)C(=O)N1
- methylglyoxal (MNXM310; chebi:17158), C3H4O2, charge 0, SMILES CC(=O)C=O
- N(2)-(1-hydroxy-2-oxopropyl)-GTP (MNXM746496; chebi:141570), C13H16N5O16P3, charge -4, SMILES CC(=O)C(O)NC1=NC2=C(N=CN2[C@@H]2O[C@H](COP(=O)([O-])OP(=O)([O-])OP(=O)([O-])[O-])[C@@H](O)[C@H]2O)C(=O)N1

The same reaction in each source database:
- Rhea 57220: methylglyoxal + GTP = N(2)-(1-hydroxy-2-oxopropyl)-GTP
